phosphatidylcholine 2-acylhydrolase
KEGG reaction R07064

[Equation]
Phosphatidylcholine + H2O <=> 1-Acyl-sn-glycero-3-phosphocholine + Linoleate

[Compounds]
* H2O (C00001, H2O)
* Phosphatidylcholine (C00157, C10H18NO8PR2)
* Linoleate (C01595, C18H32O2)
* 1-Acyl-sn-glycero-3-phosphocholine (C04230, C9H20NO7PR)

[Substrate-product pairs]
* Phosphatidylcholine / 1-Acyl-sn-glycero-3-phosphocholine (RC00037)
* Phosphatidylcholine / Linoleate (RC00094)

[Pathways]
* Linoleic acid metabolism (map00591)
* Metabolic pathways (map01100)

[Enzymes]
* phospholipase A2 (EC 3.1.1.4)

[Orthologs]
* secretory phospholipase A2 (PLA2G, SPLA2, K01047): human PLA2G10BP, PLA2G2D, PLA2G2E, PLA2G2C, PLA2G3, PLA2G1B, PLA2G2A, PLA2G5, PLA2G2F, PLA2G12A, PLA2G10, PLA2G12B; Arabidopsis PLA2-ALPHA
* phospholipase A1/A2 (pldA, K01058): E. coli pldA
* phospholipase B1, membrane-associated (PLB1, PLB, K14621): human PLB1
* TAG lipase / steryl ester hydrolase / phospholipase A2 / LPA acyltransferase (TGL4, K14674): budding yeast TGL4, TGL5; Arabidopsis SDP1-LIKE, SDP1
* cytosolic phospholipase A2 (PLA2G4, CPLA2, K16342): human PLA2G4B, PLA2G4E, PLA2G4F, PLA2G4D, PLA2G4A, PLA2G4C, JMJD7-PLA2G4B
* calcium-independent phospholipase A2 (PLA2G6, IPLA2, K16343): human PLA2G6
* HRAS-like suppressor 3 (PLA2G16, K16817): human PLAAT3, PLAAT2
